a 2-(omega-methylsulfanyl)alkylmalate (cpd43373) in ModelSEED biochemistry

Formed in:
- H2O + Acetyl-CoA + an omega-(methylsulfanyl)-2-oxoalkanoate <=> CoA + H+ + a 2-(omega-methylsulfanyl)alkylmalate (rxn52997)
Consumed in:
- a 2-(omega-methylsulfanyl)alkylmalate <=> a 3-(omega-methylsulfanyl)alkylmalate (rxn52998)
- a 2-(omega-methylsulfanyl)alkylmalate <=> H2O + a 2-(omega-methylsulfanyl)alkylmaleate (rxn52999)